# 2-oxoaldehyde:NADP+ oxidoreductase
KEGG reaction R01338

[Equation]
2-Oxoaldehyde + NADP+ + H2O <=> 2-Oxo acid + NADPH + H+

[Compounds]
H2O (C00001, H2O)
NADPH (C00005, C21H30N7O17P3)
NADP+ (C00006, C21H29N7O17P3)
H+ (C00080, H)
2-Oxo acid (C00161, C2HO3R)
2-Oxoaldehyde (C00538, C2HO2R)

[Substrate-product pairs]
NADPH / NADP+ (RC00001)
2-Oxo acid / 2-Oxoaldehyde (RC00104)

[Enzymes]
2-oxoaldehyde dehydrogenase (NADP+) (EC 1.2.1.49)

[Cross-references]
RHEA: 18132
